Ligand: Gc
Organism: Mus musculus
Protein name: Vitamin D-binding protein

Receptors in cell-cell communication lists:
1. Lrp2 (Low-density lipoprotein receptor-related protein 2): listed by CellTalkDB, ConnectomeDB2025, LIANA mouse consensus; inferred from the human pair; PMID 18194670